Signaling by RAS mutants

Organism: Homo sapiens
Source: Reactome R-HSA-6802949

Part of: Oncogenic MAPK signaling
Child pathways:
- Signaling downstream of RAS mutants
- RAS GTPase cycle mutants

Members of the RAS gene family were the first oncogenes to be identified, and mutations in RAS are present in ~20-30% of human cancers (reviewed in Prior et al, 2012). Mutations in the KRAS gene are the most prevalent, and are found with high frequency in colorectal cancer, non-small cell lung cancer and pancreatic cancer, among others. The reasons for the lower prevalence of HRAS and NRAS mutations in human cancers are not fully understood, but may reflect gene-specific functions as well as differential codon usage and spatio-temporal regulation (reviewed in Prior et al, 2012; Stephen et al, 2014; Pylayeva-Gupta et al, 2011). Activating RAS mutations contribute to cellular proliferation, transformation and survival by activating the MAPK signaling pathway, the AKT pathway and the RAL GDS pathway, among others (reviewed in Stephen et al, 2014; Pylayeva-Gupta et al, 2011).
Although the frequency and distribution varies between RAS genes and cancer types, the vast majority of activating RAS mutations occur at one of three residues - G12, G13 and Q61. Mutations at these sites favour the RAS:GTP bound form and yield constitutively active versions of the protein (reviewed in Prior et al, 2012).
PMID: 21993244, 22589270, 24651010

Participating genes (sub-pathways included) (43): APBB1IP, ARAF, ARRB1, ARRB2, BRAF, BRAP, CALM1, CAMK2A, CAMK2B, CAMK2D, CAMK2G, CNKSR1, CNKSR2, CSK, FGA, FGB, FGG, FN1, HRAS, IQGAP1, ITGA2B, ITGB3, JAK2, KRAS, KSR1, KSR2, MAP2K1, MAP2K2, MAP3K11, MAPK1, MAPK3, MARK3, NRAS, PEBP1, PHB1, RAF1, RAP1A, RAP1B, SRC, TLN1, VCL, VWF, YWHAB